EHLTING_BDM_4H_UP
Arabidopsis thaliana, PlantGSEA

DBM-upregulated by 4hr responsive signal tranduction components (protein kinases, transcription factors, and 26S proteasome components (TableS2b PubmedID:18400103)

Background Plants are exposed to attack from a large variety of herbivores. Feeding insects can induce substantial changes of the host plant transcriptome. Arabidopsis thaliana has been established as a relevant system for the discovery of genes associated with response to herbivory, including genes for specialized (i.e. secondary) metabolism as well as genes involved in plant-insect defence signalling.Results Using a 70-mer oligonulceotide microarray covering 26,090 gene-specific elements, we monitored changes of the Arabidopsis leaf transcriptome in response to feeding by diamond back moth (DBM; Plutella xylostella) larvae. Analysis of samples from a time course of one hour to 24 hours following onset of DBM feeding revealed almost three thousand (2,881) array elements (including 2,671 genes with AGI annotations) that were differentially expressed (>2-fold; p[t-test] < 0.05) of which 1,686 also changed more than twofold in expression between at least two time points of the time course with p(ANOVA) < 0.05. While the majority of these transcripts were up-regulated within 8 h upon onset of insect feeding relative to untreated controls, cluster analysis identified several distinct temporal patterns of transcriptome changes. Many of the DBM-induced genes fall into ontology groups annotated as stress response, secondary metabolism and signalling. Among DBM-induced genes associated with plant signal molecules or phytohormones, genes associated with octadecanoid signalling were clearly overrepresented. We identified a substantial number of differentially expressed genes associated with signal transduction in response to DBM feeding, and we compared there expression profiles with those of previously reported transcriptome responses induced by other insect herbivores, specifically Pieris rapae, Frankliniella occidentalis, Bemisia tabaci,Myzus persicae, and Brevicoryne brassicae. Conclusion Arabidopsis responds to feeding DBM larvae with a drastic reprogramming of the transcriptome, which has considerable overlap with the response induced by other insect herbivores. Based on a meta-analysis of microarray Data we identified groups of transcription factors that are either affected by NA forms of biotic or abiotic stress including DBM feeding or, alternatively, were responsive to DBM herbivory but not to most other forms of stress

Authors: Liming Lai and Xijin Ge
Collection: Literature

Genes (217):
ABR1, AGC2-1, AGD13, AGL24, AGL48, AGL65, AGL76, AGL99, AIF1, ALE2, ARF10, ARI16, AT1G11340, AT1G14200, AT1G14260, AT1G26970, AT1G49230, AT1G51820, AT1G61860, AT1G64210, AT1G64380, AT1G64620, AT1G66880, AT1G68820, AT1G69990,
AT1G71520, AT1G74990, AT1G77640, AT2G02780, AT2G11200, AT2G14835, AT2G15580, AT2G17020, AT2G20470, AT2G21380, AT2G21680, AT2G23450, AT2G24230, AT2G27310, AT2G29250, AT2G33200, AT2G37950, AT2G40200, AT2G43140, AT2G43260, AT2G43270, AT2G44580, AT3G01490, AT3G05400, AT3G07070,
AT3G07940, AT3G08870, AT3G09010, AT3G10910, AT3G16280, AT3G28620, AT3G28690, AT3G46070, AT3G46080, AT3G46160, AT3G47160, AT3G49480, AT3G52440, AT3G53600, AT3G58820, AT3G61950, AT4G15975, AT4G18950, AT4G22250, AT4G26580, AT4G27300, AT4G29450, AT4G39050, AT5G01070, AT5G03510,
AT5G11400, AT5G16500, AT5G37790, AT5G38210, AT5G38250, AT5G38670, AT5G38890, AT5G39030, AT5G42910, AT5G43410, AT5G45290, AT5G52020, AT5G55560, AT5G55690, AT5G56370, AT5G56460, AT5G57950, AT5G59660, AT5G62510, AT5G62860, AT5G62910, AT5G65850, ATMAP4K ALPHA1, AUR2, B120,
BHLH101, bHLH121, BHLH92, BIR1, BPEp, BSK10, bZIP7, cdc2cAt, CDKD1;3, CPK28, CPK32, CRC, CRK22, CRK3, CRK30, CRK38, CRN, CUL3, DPA4, DRIP2, EMS1, EOL1, ERF11, ERF4, ERF5,
ERF53, FLC, FRK1, GATA2, GATA20, GATA7, HB51, HB53, HEC2, IDD4, JAG, KNAT2, LECRKA4.2, LECRKA4.3, LRR XI-23, LYK2, LYK3, MAPKKK13, MAPKKK14, MAPKKK19, MAPKKK5, MAX2, MEE39, MEKK3, MGP,
MP, MYB108, MYB115, MYB15, MYB34, MYB54, MYB57, MYB67, MYB7, MYB78, MYB89, MYB95, NAC019, NAC032, NAC046, NAC047, NAC062, NAC096, NAC3, NEK6, NF-YA10, NF-YB1, NF-YC11, NF-YC3, NF-YC6,
NPR3, ORA47, PC-MYB1, PDF2, PEPR2, PERK6, PEX10, PID2, PIF3, PPCK2, PUB19, RAP2.6, Rap2.6L, RD26, RLK, RPN1A, RPT5A, RPT6A, RRTF1, S6K2, SEP2, SERK2, SERK5, SIP4, SK9,
SRF3, SRF5, STZ, THE1, TT16, WRKY28, WRKY35, WRKY40, WRKY42, WRKY48, WRKY60, XBAT34, XBAT35, ZAT6, ZCF61, ZFP7, ZIM
